# Enbucrilate (INN)
KEGG drug D07893
Also called: Histoacryl (TN)

Properties
* Formula: C8H11NO2
* Exact mass: 153.0790
* Mol weight: 153.18

Efficacy
* Surgical aid (tissue adhesive)

Cross-references
* CAS: 6606-65-1
* PubChem: 96024589
* LigandBox: D07893
* J-GLOBAL: J8.426C
